Caption: Schematic model of the signaling networks involving Ca2+ and ethylene during adventitious rooting in cucumber under salt stress. Ca2+ could promote the development of adventitious root under salt stress through regulating the activities and transcriptional levels of ACS and ACO enzyme to trigger endogenous ethylene accumulation. Meanwhile, the receptors and downstream components of ethylene signaling pathway could be regulated by Ca2+ during adventitious rooting under salt stress. T bars, inhibition.
Paper: The Involvement of Ethylene in Calcium-Induced Adventitious Root Formation in Cucumber under Salt Stress. Jian Yu, et al. Int J Mol Sci. 2019 Mar;20(5):1047. PMC6429442, F8
Pathway figure: Schematic model of the signaling networks involving Ca2+ and ethylene during adventitious rooting in cucumber under salt stress
